MNXR196552: reaction in the MetaNetX namespace

Reaction: plectaniaxanthin (MNXM165076) + 2 a reduced ferredoxin [iron-sulfur] cluster (MNXM169) + 2 H(+) (MNXM1) + O2 (MNXM735438) = 2 an oxidized ferredoxin [iron-sulfur] cluster (MNXM178) + myxol (MNXM736627) + H2O (WATER)
Mass and charge balanced.
Compounds:
- plectaniaxanthin (MNXM165076; metacycM:CPD-11448), C40H56O2, charge 0, SMILES CC1=C(/C=C/C(C)=C/C=C/C(C)=C/C=C/C=C(C)/C=C/C=C(C)/C=C/C=C(C)/C=C/C(O)C(C)(C)O)C(C)(C)CCC1
- a reduced ferredoxin [iron-sulfur] cluster (MNXM169; metacycM:Reduced-ferredoxins), Fe2S2*8, charge 1, SMILES [*][*][Fe+2]1([*][*])[S-2][Fe+3]([*][*])([*][*])[S-2]1
- H(+) (MNXM1; mnx:PROTON), H, charge 1, SMILES [H+]
- O2 (MNXM735438; chebi:15379), O2, charge 0, SMILES O=O
- an oxidized ferredoxin [iron-sulfur] cluster (MNXM178; metacycM:Oxidized-ferredoxins), Fe2S2*8, charge 2, SMILES [*][*][Fe+3]1([*][*])[S-2][Fe+3]([*][*])([*][*])[S-2]1
- myxol (MNXM736627; metacycM:CPD-11449), C40H56O3, charge 0, SMILES CC1=C(/C=C/C(C)=C/C=C/C(C)=C/C=C/C=C(C)/C=C/C=C(C)/C=C/C=C(C)/C=C/C(O)C(C)(C)O)C(C)(C)C[C@H](O)C1
- H2O (WATER; mnx:WATER), H2O, charge 0, SMILES [H]O[H]
EC numbers: 1.14.15

The same reaction in each source database:
- MetaCyc RXN-10646: plectaniaxanthin + dioxygen + 2 a reduced ferredoxin [iron-sulfur] cluster + 2 H+ => myxol + H2O + 2 an oxidized ferredoxin [iron-sulfur] cluster
